# WNK3 (WNK lysine deficient protein kinase 3)

Organism: Homo sapiens
Source: PhosphoSitePlus regulatory sites

Modified sites with a known effect (1):
- T541 phosphorylation: TGAECEEtEVDQHVR | function: molecular association, regulation | protein binding: KLHL3 (disrupted) | PMID 35179207

Protein type: EC 2.7.11.1; KINASE; Kinase, protein; Protein kinase, Other; Protein kinase, Ser/Thr (non-receptor)
UniProt: Q9BYP7
